Organism: Homo sapiens
Source: HGNC, mainclass

Members (14):
SLC39A1, SLC39A10, SLC39A11, SLC39A12, SLC39A13, SLC39A14, SLC39A2, SLC39A3, SLC39A4, SLC39A5, SLC39A6, SLC39A7, SLC39A8, SLC39A9

Category: Solute carrier family 39